Text mining of the figure suggests these Homo sapiens genes: CUL1, RBX1, SKP1

Caption: The ARF protein family regulation of auxin-inducible genes transcription by forming dimers with auxin response elements (AREs) in the promoters of Auxin-inducible genes. In the absence of Auxin, the AUX/IAA transcriptional repressor recruits TOPLESS family (TPL) co-repressors by interacting with ARFs, which in turn recruit chromatin-modifying enzymes that inhibit downstream Auxin-inducible genes transcription.The steps of the Auxin response pathway are indicated by numerical arrows. (1) In the presence of auxin, the Aux/IAA, and TIR1/AFB family F-box proteins bind together. (2) The F-box proteins are part of the SCF-type E3 ubiquitin protein ligase complex that transfers activated ubiquitin (Ub) from the E1/E2 enzyme system. (3) Polyubiquitylation of Aux/IAA leads to its degradation. (4) The dimer formed by ARF and AREs is released to activate Auxin-inducible genes transcription.
Paper: Identification and Analysis of Aux/IAA Family in Acer rubrum. Wenpeng Zhu, et al. Evol Bioinform Online. 2021;17:1176934321994127. PMC8044571, F1
Pathway figure: Identification and Analysis of Aux/IAA Family in Acer rubrum
